An enzyme

## Reaction
3'-phosphoadenylyl sulfate + [heparan sulfate]-glucosamine = adenosine 3',5'-bisphosphate + [heparan sulfate]-glucosamine 3-sulfate

## Reactions in KEGG
3'-Phosphoadenylyl sulfate + [Heparan sulfate]-glucosamine <=> Adenosine 3',5'-bisphosphate + [Heparan sulfate]-glucosamine 3-sulfate (R05798)

## Substrates
3'-phosphoadenylyl sulfate; [heparan sulfate]-glucosamine

## Products
adenosine 3',5'-bisphosphate; [heparan sulfate]-glucosamine 3-sulfate

## Pathways
Glycosaminoglycan biosynthesis - heparan sulfate / heparin (map00534)

Name of this enzyme: [heparan sulfate]-glucosamine 3-sulfotransferase 1
EC 2.8.2.23
Class: Transferases > Transferring sulfur-containing groups > Sulfotransferases
Systematic name: 3'-phosphoadenylyl-sulfate:[heparan sulfate]-glucosamine 3-sulfonotransferase
Also called: heparin-glucosamine 3-O-sulfotransferase; 3'-phosphoadenylyl-sulfate:heparin-glucosamine 3-O-sulfotransferase; glucosaminyl 3-O-sulfotransferase; heparan sulfate D-glucosaminyl 3-O-sulfotransferase; isoform/isozyme 1 (3-OST-1, HS3ST1); 3'-phosphoadenylyl-sulfate:[heparan sulfate]-glucosamine 3-sulfotransferase

## Comment
This enzyme differs from the other [heparan sulfate]-glucosamine 3-sulfotransferases [EC 2.8.2.29 ([heparan sulfate]-glucosamine 3-sulfotransferase 2) and EC 2.8.2.30 ([heparan sulfate]-glucosamine 3-sulfotransferase 3)] by being the most selective for a precursor of the antithrombin-binding site. It has a minimal acceptor sequence of: -> GlcNAc6S-> GlcA-> GlcN2S*+/-6S-> IdoA2S-> GlcN2S-> , the asterisk marking the target (symbols as in {iupac/2carb/38::2-Carb-38}) using +/- to mean the presence or absence of a substituent, and > to separate a predominant structure from a minor one. Thus Glc(N2S > NAc) means a residue of glucosamine where the N carries a sulfo group mainly but occasionally an acetyl group. [1-4]. It can also modify other precursor sequences within heparan sulfate but this action does not create functional antithrombin-binding sites. These precursors are variants of the consensus sequence: -> Glc(N2S > NAc)+/-6S-> GlcA-> GlcN2S*+/-6S-> GlcA > IdoA+/-2S-> Glc(N2S/NAc)+/-6S-> [5]. If the heparan sulfate substrate lacks 2-O-sulfation of GlcA residues, then enzyme specificity is expanded to modify selected glucosamine residues preceded by IdoA as well as GlcA [6].

## Orthologs
[heparan sulfate]-glucosamine 3-sulfotransferase 5 (HS3ST5, K08104): human HS3ST5
[heparan sulfate]-glucosamine 3-sulfotransferase 1 (HS3ST1, K01024): human HS3ST1

## History
EC 2.8.2.23 created 1992, modified 2001

## References
Kusche M et al. Biosynthesis of heparin. O-sulfation of the antithrombin-binding region. J Biol Chem 263:15474-84 (1988) PMID:3139669
Shworak NW et al. Cell-free synthesis of anticoagulant heparan sulfate reveals a limiting converting activity that modifies an excess precursor pool. J Biol Chem 271:27063-71 (1996) PMID:8900197
Liu J et al. Purification of heparan sulfate D-glucosaminyl 3-O-sulfotransferase. J Biol Chem 271:27072-82 (1996) PMID:8900198
Shworak NW et al. Molecular cloning and expression of mouse and human cDNAs encoding heparan sulfate D-glucosaminyl 3-O-sulfotransferase. J Biol Chem 272:28008-19 (1997) PMID:9346953
Zhang L et al. Anticoagulant heparan sulfate precursor structures in F9 embryonal carcinoma cells. J Biol Chem 274:5681-91 (1999) PMID:10026187
Zhang L et al. The effect of precursor structures on the action of glucosaminyl 3-O-sulfotransferase-1 and the biosynthesis of anticoagulant heparan sulfate. J Biol Chem 276:28806-13 (2001) PMID:11375390
